Pathway figure: AR-independent mechanism of CRPC showing resistance pathways whereby prostate cancer cell survival and proliferation occur independent of AR signaling
Paper: Advances in Prostate Cancer Treatment: Exploring Molecular Targets and New Strategies in Castration-Resistant Disease. Alexander Muacevic, et al. Cureus. 2025 Oct 12;17(10). PMC12605458, F3
Candidate Homo sapiens genes, from OCR of the figure and alias matching: AR, IGF1, EGF

Caption: Created using BioRender.com.CRPC: castrate-resistant prostate cancer, AR: androgen receptor, LBD: ligand binding domain
